Reaction: 2 Reduced glutathione + Lipid hydroperoxide <-> 2 H2O + Oxidized glutathione + Lipid (SABIO-RK)